fbxo5 (ZFIN:ZDB-GENE-030131-4027)
Organism: Danio rerio
Type: Gene Ontology causal activity model

Annotated activities:
- fbxo5 acts causally upstream of or within chromosome organization [mutant phenotype: PMID 19704007]
- fbxo5 acts causally upstream of or within cell division [mutant phenotype: PMID 20146251]
- fbxo5 acts causally upstream of or within mitotic cytokinesis [mutant phenotype: PMID 20146251]
- fbxo5 acts causally upstream of or within mitotic cell cycle [mutant phenotype: PMID 23082190]
- fbxo5 acts causally upstream of or within negative regulation of mitotic nuclear division [mutant phenotype: PMID 18480162]
- fbxo5 acts causally upstream of or within regulation of cell cycle [mutant phenotype: PMID 19704007]
- fbxo5 acts causally upstream of or within hemopoiesis [mutant phenotype: PMID 19704007]